# Foxo3-Ywhaz complex
Organism: Mus musculus
Complex Portal accession: CPX-1148
Also called: Foxo3-14-3-zeta; Foxo3a-14-3-zeta

Complex formation promotes nuclear export of Foxo3 and increases the half-life of phosphorylated Foxo3 in the cytoplasm. The 14-3-3 zeta/Ywhaz-Foxo3 complex thus down-regulates Foxo3-mediated transcription of genes encoding anti-proliferative and pro-apoptotic proteins and attenuates anti-viability cellular processes in response to growth factors.

Properties: Ywhaz:Foxo3 complex formation is dependent upon growth-factor stimulated Foxo3 phosphorylation

Gene Ontology: negative regulation of transcription from RNA polymerase II promoter (GO:0000122)

Components:
- Ywhaz (14-3-3 protein zeta/delta, UniProt P63101)
- Foxo3 (Forkhead box protein O3, UniProt Q9WVH4)

Evidence: biological system reconstruction evidence by experimental evidence from mixed species used in manual assertion (ECO:0005543); intact:EBI-15098331
References: PMID 11864996, PMID 21621563, PMID 10102273